# 5-Carboxy-1-(5-O-phospho-beta-D-ribofuranosyl)pyridin-1-ium-3-carbonyl adenylate
KEGG compound C21877

## Properties
* Formula: C22H27N6O17P2
* Exact mass: 709.0908
* Mol weight: 709.43

## Reactions
* ATP + Pyridinium-3,5-biscarboxylic acid mononucleotide <=> Diphosphate + 5-Carboxy-1-(5-O-phospho-beta-D-ribofuranosyl)pyridin-1-ium-3-carbonyl adenylate (R12059, EC 4.4.1.37, 4.4.1.45)
* 5-Carboxy-1-(5-O-phospho-beta-D-ribofuranosyl)pyridin-1-ium-3-carbonyl adenylate + [Protein]-L-cysteine <=> AMP + [Protein]-S-[5-carboxy-1-(5-O-phosphono-beta-D-ribofuranosyl)pyridin-1-ium-3-carbonyl]-L-cysteine (R12060, EC 4.4.1.37)
* [Protein]-L-cysteine + 5-Carboxy-1-(5-O-phospho-beta-D-ribofuranosyl)pyridin-1-ium-3-carbonyl adenylate + Reduced acceptor <=> [Protein]-L-cysteine + Pyridinium-3-carboxy-5-thiocarboxylic acid mononucleotide + AMP + Acceptor (R13531, EC 4.4.1.45)
